# isoelisabethatriene synthase
EC 4.2.3.203
Class: Lyases > Carbon-oxygen lyases > Acting on phosphates
Systematic name: geranylgeranyl-diphosphate diphosphate-lyase (cyclizing, isoelisabethatriene-forming)
Also called: HpS (ambiguous)

[Reaction]
* geranylgeranyl diphosphate = isoelisabethatriene + diphosphate

[Reactions in KEGG]
* Geranylgeranyl diphosphate <=> Isoelisabethatriene + Diphosphate (R12365)

[Substrates]
* geranylgeranyl diphosphate

[Products]
* isoelisabethatriene; diphosphate

[Comment]
* Isolated from the bacterium Streptomyces clavuligerus. The 1-proR hydrogen atom of geranylgeranyl diphosphate is involved in a 1,3-hydride shift to the side-chain. The enzyme also produces hydropyrene, hydropyrenol, and traces of other diterpenoids. cf. EC 4.2.3.201, hydropyrene synthase, and EC 4.2.3.202, hydropyrenol synthase.

[Orthologs]
* hydropyrene/hydropyrenol/isoelisabethatriene synthase (hps, K23530)

[History]
* EC 4.2.3.203 created 2019

[References]
* Rinkel J et al. Mechanisms of the Diterpene Cyclases beta-Pinacene Synthase from Dictyostelium discoideum and Hydropyrene Synthase from Streptomyces clavuligerus. Chemistry 23:10501-10505 (2017) PMID:28696553
